# Sds22p/Glc7p complex
Organism: Saccharomyces cerevisiae S288C
Source: CYC2008 curated catalogue

Subunits:
GLC7
SDS22

Method: Affinity Capture-MS
References: PMID 10775415